Putrescine degradation in Escherichia coli (strain SMS-3-5 / SECEC)

Class: Amine and polyamine degradation

Sub-pathway: 4-aminobutanal from putrescine (transaminase route)
Step 1 of 1: Putrescine aminotransferase, gene patA (EcSMS35_3367), UniProt B1LF65, EC 2.6.1.82, 2.6.1.29
  an alkane-alpha,omega-diamine + 2-oxoglutarate => an omega-aminoaldehyde + L-glutamate [RHEA:18217]
  putrescine + 2-oxoglutarate => 1-pyrroline + L-glutamate + H2O [RHEA:12268]
  cadaverine + 2-oxoglutarate => 5-aminopentanal + L-glutamate [RHEA:61624]
  Cofactors: pyridoxal 5'-phosphate
  Function: Catalyzes the aminotransferase reaction from putrescine to 2-oxoglutarate, leading to glutamate and 4-aminobutanal, which spontaneously cyclizes to form 1-pyrroline. This is the first step in one of two pathways for putrescine degradation, where putrescine is converted into 4-aminobutanoate (gamma-aminobutyrate or GABA) via 4-aminobutanal. Also functions as a cadaverine transaminase in a a L-lysine degradation pathway to succinate that proceeds via cadaverine, glutarate and L-2-hydroxyglutarate.
  Evidence for the pathway: by sequence model

Sub-pathway: 4-aminobutanoate from 4-aminobutanal
Step 1 of 1: Gamma-aminobutyraldehyde dehydrogenase, gene patD (EcSMS35_1729), UniProt B1LFH3, EC 1.2.1.19, 1.2.1.-
  4-aminobutanal + NAD(+) + H2O => 4-aminobutanoate + NADH + 2 H(+) [RHEA:19105]
  5-aminopentanal + NAD(+) + H2O => 5-aminopentanoate + NADH + 2 H(+) [RHEA:61632]
  Function: Catalyzes the oxidation 4-aminobutanal (gamma-aminobutyraldehyde) to 4-aminobutanoate (gamma-aminobutyrate or GABA). This is the second step in one of two pathways for putrescine degradation, where putrescine is converted into 4-aminobutanoate via 4-aminobutanal. Also functions as a 5-aminopentanal dehydrogenase in a a L-lysine degradation pathway to succinate that proceeds via cadaverine, glutarate and L-2-hydroxyglutarate.
  Evidence for the pathway: by sequence model
